Pathway figure: Flavonoids as Molecules With Anti-Zika virus Activity
Paper: Flavonoids as Molecules With Anti-Zika virus Activity. Allan Henrique Depieri Cataneo, et al. Front Microbiol. 2021;12:710359. PMC8462986, F3

Caption: Replication cycle of ZIKV and the actions of different flavonoids. Free viral particles can be disrupted by the actions of curcumin, Psiloxylon mauritianum extract, Aphloia theiformis extract, baicalin, and epigallocatechin gallate (EGCG) before binding of the virus to cell receptors. ZIKV attaches to host receptors and is internalized by clathrin-mediated endocytosis. This phase can be inhibited by curcumin and baicalin, but the inhibitory mechanism needs to be clarified. Isoquercitrin (Q3G) inhibits the internalization and trafficking of viral particles. The acidic microenvironment within endosomes allows the fusion between viral and endosomal membranes, resulting in viral RNA release into the cytoplasm. The viral RNA is translated into a polyprotein (inset in the upper left corner shows the sequential and structural organization of the ZIKV polyprotein) containing three structural proteins [capsid (C), premembrane (prM), and envelope (E)] and seven nonstructural proteins (NS1, NS2A, NS2B, NS3, NS4A, NS4B, and NS5). The viral polyprotein is cleaved by host and viral proteases. NAR, myricetin, quercetin, luteolin, isorhamnetin, apigenin, and curcumin can inhibit the NS2B-NS3 protease (NS2B-NS3 pro). Conversely, sophoraflavenone G, baicalein, and baicalin can inhibit NS5-RNA polymerase (RDRP). Moreover, the NS3 protein interacts with RDRP to allow viral genome replication, and pinocembrin can impair viral RNA synthesis. Phloretin was demonstrated to decrease glycolytic metabolism by downregulating the pAKT/mTOR pathway and GLUT1 blockade, impairing ZIKV replication by downmodulating energetic metabolism. (?) Highlights molecules with inconsistent results.
